MNXR102414: P-cresol methylhydroxylase / 4-hydroxybenzyl alcohol dehydrogenase(membrane bound, enzyme)

Reaction: 4-hydroxybenzyl alcohol (MNXM107505) [side 1] + MK-8 (MNXM1370053) [side 2] = Menaquinol 8 (MNXM1368769) [side 2] + 4-hydroxybenzaldehyde (MNXM577) [side 1]
Mass and charge balanced. Transport between compartments.
Compounds:
- 4-hydroxybenzyl alcohol (MNXM107505; chebi:67410), C7H8O2, charge 0, SMILES OCC1=CC=C(O)C=C1
- MK-8 (MNXM1370053; chebi:205208), C51H72O2, charge 0, SMILES CC(C)=CCCC(C)=CCCC(C)=CCCC(C)=CCCC(C)=CCCC(C)=CCCC(C)=CCCC(C)=CCC1=C(C)C(=O)C2=C(C=CC=C2)C1=O
- Menaquinol 8 (MNXM1368769; biggM:mql8), C51H74O2, charge 0, SMILES CC(C)=CCCC(C)=CCCC(C)=CCCC(C)=CCCC(C)=CCCC(C)=CCCC(C)=CCCC(C)=CCC1=C(O)C2=C(C=CC=C2)C(O)=C1C
- 4-hydroxybenzaldehyde (MNXM577; chebi:17597), C7H6O2, charge 0, SMILES O=CC1=CC=C(O)C=C1

The same reaction in each source database:
- BiGG PCMEH3pp (P-cresol methylhydroxylase / 4-hydroxybenzyl alcohol dehydrogenase(membrane bound, enzyme)): Menaquinol 8 [cytosol] + 4-Hydroxybenzaldehyde [periplasm] = Menaquinone 8 [cytosol] + 4-Hydroxy-benzyl alcohol [periplasm]
